A compound

[Properties]
* Formula: Cd
* Exact mass: 113.9034
* Mol weight: 112.411

[Pathways]
* Chemical carcinogenesis - reactive oxygen species (map05208)

[Networks]
* ERK signaling (cancer) (nt06210)
* Other MAPK signaling (cancer) (nt06211)
* PI3K signaling (cancer) (nt06214)
* TNF signaling (cancer) (nt06223)
* HIF-1 signaling (cancer) (nt06225)
* KEAP1-NRF2 signaling (cancer) (nt06226)
* Mitochondrial ROS formation (cancer) (nt06252)

This compound is Cadmium.
KEGG compound C01413

[Comment]
* Cadmium and cadmium compounds
* Usually existing as +2 cations
* Cadmium chloride

[Cross-references]
* CAS: 7440-43-9
* PubChem: 4601
* ChEBI: 22977 48775
* NIKKAJI: J3.731A
